Tpx2 (MGI:MGI:1919369)
Organism: Mus musculus
Type: Gene Ontology causal activity model

Annotated activities:
- Tpx2 acts causally upstream of or within spindle assembly [sequence orthology: GO_REF:0000008]
- Tpx2 has protein binding; input Aurka [physical interaction: PMID 19668197]
- Tpx2 has protein kinase binding [sequence orthology: GO_REF:0000008]
Other statements:
- Tpx2 (located in aster) [sequence orthology: GO_REF:0000008]
- Tpx2 (located in axon hillock (part of dorsal root ganglion; part of neuron)) [direct assay: PMID 19668197]
- Tpx2 (located in mitotic spindle) [sequence orthology: GO_REF:0000008]
- Tpx2 (located in nucleus) [sequence orthology: GO_REF:0000008]